Putative metabolic pathway for the bioproduction of bikaverin 1 and intermediates thereof in F
Putative metabolic pathway for the bioproduction of bikaverin and intermediates thereof in the wild Fusarium oxysporum LCP531 strain. Juliana Lebeau, et al. AMB Express. 2019;9:186. PMC6868082, F6

Putative metabolic pathway for the bioproduction of bikaverin 1 and intermediates thereof in F. oxysporum LCP531 based on both the identified compounds profiles produced in either intracellular or extracellular extracts and the previously reported model for bikaverin biosynthesis in F. fujikuroi (Arndt et al. ; Caspi et al. ). Numbers are referring to the compounds characterized in Figs. and , and colors correspond to the shades of the pigments isolated in this study. Major pigments are highlighted in bold (bikaverin 1, norbikaverin 2, oxo-pre-bikaverin 3, me-oxo-pre-bikaverin 4, dinor-bikaverin 5, and pre-bikaverin 6). Pre-bikaverin was first described by Ma et al. ()

Automatic matches of the figure's words to Homo sapiens gene names (unchecked): GEN1
